Coniferyl ester (cpd21457) in ModelSEED biochemistry

formula C11H11O4R, charge 0; SMILES *C(=O)OC/C=C/c1ccc(O)c(OC)c1

Synonyms: (2E)-3-(4-hydroxy-3-methoxyphenyl)prop-2-en-1-yl ester; a coniferyl ester

KEGG C20224; ChEBI 64292

Formed in:
- NADP + Carboxylic acid + Eugenol <=> NADPH + H+ + Coniferyl ester (rxn16770, EC 1.1.1.318)
- NADP + Eugenol + a carboxylate <=> NADPH + H+ + Coniferyl ester (rxn50087)